UDP-N-acetyl-alpha-D-glucosamine biosynthesis in Bacillus mycoides (strain KBAB4) (Bacillus weihenstephanensis)

Class: Nucleotide-sugar biosynthesis

Sub-pathway: N-acetyl-alpha-D-glucosamine 1-phosphate from alpha-D-glucosamine 6-phosphate (route II)
Step 2 of 2: Bifunctional protein GlmU, gene glmU (BcerKBAB4_0044), UniProt A9VN62, EC 2.7.7.23, 2.3.1.157
  alpha-D-glucosamine 1-phosphate + acetyl-CoA = N-acetyl-alpha-D-glucosamine 1-phosphate + CoA + H(+) [RHEA:13725]
  N-acetyl-alpha-D-glucosamine 1-phosphate + UTP + H(+) = UDP-N-acetyl-alpha-D-glucosamine + diphosphate [RHEA:13509]
  Cofactors: Mg(2+)
  Location: Cytoplasm
  Function: Catalyzes the last two sequential reactions in the de novo biosynthetic pathway for UDP-N-acetylglucosamine (UDP-GlcNAc). The C-terminal domain catalyzes the transfer of acetyl group from acetyl coenzyme A to glucosamine-1-phosphate (GlcN-1-P) to produce N-acetylglucosamine-1-phosphate (GlcNAc-1-P), which is converted into UDP-GlcNAc by the transfer of uridine 5-monophosphate (from uridine 5-triphosphate), a reaction catalyzed by the N-terminal domain.
  Evidence for the pathway: by sequence model

Sub-pathway: UDP-N-acetyl-alpha-D-glucosamine from N-acetyl-alpha-D-glucosamine 1-phosphate
Step 1 of 1: Bifunctional protein GlmU, gene glmU (BcerKBAB4_0044), UniProt A9VN62, EC 2.7.7.23, 2.3.1.157
  alpha-D-glucosamine 1-phosphate + acetyl-CoA = N-acetyl-alpha-D-glucosamine 1-phosphate + CoA + H(+) [RHEA:13725]
  N-acetyl-alpha-D-glucosamine 1-phosphate + UTP + H(+) = UDP-N-acetyl-alpha-D-glucosamine + diphosphate [RHEA:13509]
  Cofactors: Mg(2+)
  Location: Cytoplasm
  Function: Catalyzes the last two sequential reactions in the de novo biosynthetic pathway for UDP-N-acetylglucosamine (UDP-GlcNAc). The C-terminal domain catalyzes the transfer of acetyl group from acetyl coenzyme A to glucosamine-1-phosphate (GlcN-1-P) to produce N-acetylglucosamine-1-phosphate (GlcNAc-1-P), which is converted into UDP-GlcNAc by the transfer of uridine 5-monophosphate (from uridine 5-triphosphate), a reaction catalyzed by the N-terminal domain.
  Evidence for the pathway: by sequence model
